Curated chemical-gene interactions, Comparative Toxicogenomics Database
Organism: Canis lupus familiaris

The compound results in increased expression of protein alternative form:
- POMC (PMID 8453685)

Compound: Mitotane (MeSH D008939)
